Organism: Carboxydothermus hydrogenoformans (strain ATCC BAA-161 / DSM 6008 / Z-2901)

Sub-pathway: acetate and pyruvate from L-glutamate
Step 1 of 4: Glutamate mutase sigma subunit, gene glmS (CHY_0307), UniProt Q3AFA7, EC 5.4.99.1
  (2S,3S)-3-methyl-L-aspartate = L-glutamate [RHEA:12857]
  Cofactors: adenosylcob(III)alamin
  Evidence for the pathway: by sequence model
Step 2 of 4: Methylaspartate ammonia-lyase 1, gene CHY_0484, UniProt Q3AEU2, EC 4.3.1.2
  (2S,3S)-3-methyl-L-aspartate = mesaconate + NH4(+) [RHEA:12829] PMID:22005738
  Cofactors: Mg(2+)
Step 2 of 4: Methylaspartate ammonia-lyase 2, gene CHY_0582, UniProt Q3AEJ6, EC 4.3.1.2
  (2S,3S)-3-methyl-L-aspartate = mesaconate + NH4(+) [RHEA:12829]
  Cofactors: Mg(2+)

Pathway: L-glutamate degradation via mesaconate pathway (amino-acid degradation) in Carboxydothermus hydrogenoformans (strain ATCC BAA-161 / DSM 6008 / Z-2901).
